Reaction: 2 NAD+ + H2O + dTDPgalactose <-> 2 NADH + H+ + dTDP-D-galacturonate (SABIO-RK)